Lama3 (MGI:MGI:99909)
Organism: Mus musculus
Type: Gene Ontology causal activity model

Other statements:
- Lama3 (located in basement membrane (part of Reichert's membrane)) [PMID 15895400]
- Lama3 (located in basement membrane (part of capillary)) [PMID 15895400]
- Lama3 (located in basement membrane (part of decidua)) [PMID 15895400]
- Lama3 (located in basement membrane (part of head of caudate nucleus)) [PMID 18757743]
- Lama3 (located in basement membrane) [PMID 9264260]
- Lama3 (part of laminin-332 trimer) [PMID 9264260]